Ubap2l (MGI:MGI:1921633)
Organism: Mus musculus
Type: Gene Ontology causal activity model

Annotated activities:
- Ubap2l has no recorded molecular function [no data found: GO_REF:0000015]
- Ubap2l acts causally upstream of or within hematopoietic stem cell homeostasis [mutant phenotype: PMID 25185265]
Other statements:
- Ubap2l (part of PcG protein complex) [sequence orthology: GO_REF:0000008]